The Insulin-induced Gene 1 & 2 Protein (INSIG) Family (TC 9.B.418)
============================================================

Transporter Classification Database family. Class 9: Incompletely Characterized Transport Systems; subclass 9.B: Putative transport proteins. 7 transport systems.

9.B.418.1.1  Insulin-induced gene 2 protein, INSIG2, of 225 aas and 6 TMSs. It functions with SCAP (TC# 2.A.6.6.4) to control the of enzymes and transport systems involved in the biosynthesis of cholesterol and other sterols (Yan et al. 2021). See family description for details.
  Example: Insig-2 of Homo sapiens
  Protein: INSIG2 (Q9Y5U4) - Insulin-induced gene 2 protein - Homo sapiens (Human) - 6 TMS - Endoplasmic reticulum membrane / Multi-pass membrane protein

9.B.418.1.2  Insulin-induced gene 1 protein, INSIG1, of 277 aas and 6 or 7 TMSs. Like INSIG2, it binds oxysterols, including 25-hydroxycholesterol, regulating interaction with SCAP and retention of the SCAP-SREBP complex in the ER (Xu et al. 2020). It also regulates degradation of SOAT2/ACAT2 when the lipid levels are low, and initiates the ubiquitin-mediated degradation of sterol O-acyltransferase 2 (SOAT2/ACAT2) (TC# 2.A.50.4.11) via recruitment of the ubiquitin ligases AMFR/gp78 (Wang et al. 2017). It resembles INSIG2 in many functional respects (see 9.B.418.1.1).
  Example: Insig-1 of Homo sapiens
  Protein: INSIG1 (O15503) - Insulin-induced gene 1 protein - Homo sapiens (Human) - 6 TMS - Endoplasmic reticulum membrane / Multi-pass membrane protein

9.B.418.1.3  Insulin-induced protein of 473 aas and 6 TMSs in a 1 + 1 + 4 (C-terminal) TMSs. It shows good sequence similarity to Insig-1 and -2 only in the 4 TMS C-terminal domain.
  Example: Insulin-induced protein of Ascosphaera apis
  Protein: KZZ97055.1 - insulin-induced protein - Ascosphaera apis ARSEF 7405 - 6 TMS

9.B.418.1.4  Uncharacterized protein of 373 aas and 10 or 11 TMSs in a 4 or 5 + 6 TMS arrangement. The last 6 TMSs are members of this family.
  Example: UP of Planctomycetes bacterium
  Protein: MAB78037.1 - hypothetical protein CMJ89_01675 - Planctomycetes bacterium - 10 TMS

9.B.418.1.5  Uncharacterized protein of 185 aas and 6 TMSs.
  Example: UP of Hyalangium minutum
  Protein: WP_044186880.1 - hypothetical protein - Hyalangium minutum - 6 TMS

9.B.418.1.6  Uncharacterized protein of 213 aas and 6 TMSs.
  Example: UP of Mycobacteroides salmoniphilum
  Protein: WP_157897187.1 - hypothetical protein - Mycobacteroides salmoniphilum - 6 TMS

9.B.418.1.7  Multidomain LON peptidase N-terminal domain and RING finger protein 1of 848 aas and about 7 TMSs in a 1 + 1 + 3 + 1 + 1 TMS arrangement. TMSs 2 - 6 are homologous to other members of this family.
  Example: Multidomain protein of Ophiocordyceps camponoti-floridani
  Protein: KAF4589549.1 - LON peptidase N-terminal domain and RING finger protein 1 - Ophiocordyceps camponoti-floridani - 5 TMS